Caption: (A) Minimum energy pathway for formation of Norrish–Yang cyclization product. (B) Norrish–Yang cyclization vs. Norrish type II fragmentation pathways for N-Boc protecting group. (C) Key NBO interactions leading to the observed divergence for product selectivity between N-tosyl vs. N-Boc protecting group
Paper: Photochemical cyclization of α-amino esters to access 3-azetidinones. Meemie U. Hwang, et al. Chem Sci. 2026 Feb 3;17(13). PMC12893117, F5
Pathway figure: Photochemical cyclization of Alpha-amino esters to access 3-azetidinones
